# PDXP
Organism: Homo sapiens
Modification: phosphorylation
Protein name: Chronophin

Substrates and sites (the sources may list a subunit or partner of the modifying enzyme):
CFL1: Ser3 [SIGNOR; PMID 15580268]